(2R,3S)-2-decyl-3-hydroxytetradecanoate (cpd32194) in ModelSEED biochemistry

formula C24H47O3, charge -1, mass 383.633; SMILES CCCCCCCCCCC[C@H](O)[C@@H](CCCCCCCCCC)C(=O)[O-]; InChIKey NRUVALJAGRJLKU-PKTZIBPZSA-M

MetaCyc CPD-19858

Consumed in:
- NADP + (2R,3S)-2-decyl-3-hydroxytetradecanoate <=> NADPH + H+ + (2R)-2-decyl-3-oxotetradecanoate (rxn40671, EC 1.1.1.412)
- ATP + (2R,3S)-2-decyl-3-hydroxytetradecanoate <=> PPi + AMP + 3-decyl-4-undecyloxetan-2-one (rxn45840)